HXT4 (SGD:S000001134)
Organism: Saccharomyces cerevisiae S288C
Type: Gene Ontology causal activity model

Annotated activities:
- HXT4 has D-glucose transmembrane transporter activity [PMID 12702270]
- HXT4 has fructose transmembrane transporter activity [PMID 10618490]
- HXT4 has mannose transmembrane transporter activity [PMID 10618490]
- HXT4 acts in hexose transmembrane transport [PMID 10618490]
- HXT4 has pentose transmembrane transporter activity [PMID 17180689]
Other statements:
- HXT4 (located in cell periphery) [PMID 26928762]
- HXT4 (located in plasma membrane) [PMID 17507646]